Lipoprotein biosynthesis (signal peptide cleavage) in Nitratidesulfovibrio vulgaris (strain ATCC 29579 / DSM 644 / CCUG 34227 / NCIMB 8303 / VKM B-1760 / Hildenborough) (Desulfovibrio vulgaris)

Class: Protein modification

Member: Lipoprotein signal peptidase, gene lspA (DVU_1928), UniProt Q72AR4, EC 3.4.23.36
  Release of signal peptides from bacterial membrane prolipoproteins. Hydrolyzes -Xaa-Yaa-Zaa-|-(S,diacylglyceryl)Cys-, in which Xaa is hydrophobic (preferably Leu), and Yaa (Ala or Ser) and Zaa (Gly or Ala) have small, neutral side chains.
  Location: Cell inner membrane; Multi-pass membrane protein
  Function: This protein specifically catalyzes the removal of signal peptides from prolipoproteins.
  Evidence for the pathway: by sequence model
